Pathway figure: Simplified overview of the omega-6 and omega-3 PUFAs metabolism, focusing on the AA metabolic pathway components with relevance in CF
Paper: Dysregulation of the Arachidonic Acid Pathway in Cystic Fibrosis: Implications for Chronic Inflammation and Disease Progression. Simona D’Orazio, et al. Pharmaceuticals (Basel). 2024 Sep;17(9). PMC11434829, F1
Automatic matches of the figure's words to Homo sapiens gene names (unchecked): MT-CO2, LTC4S, LTA4H

Caption: Simplified overview of the omega-6 and omega-3 PUFAs metabolism, focusing on the AA metabolic pathway components with relevance in CF. ALA metabolism to EPA, DHA, and SPM is also depicted. Created with BioRender.com
